Regulon: His_leader regulon
Species: Mannheimia succiniciproducens MBEL55E
Database: RegPrecise 3
Biological process: Histidine biosynthesis
Regulator family: RF00514
Regulog: His_leader - Pasteurellales
Regulator type: RNA regulatory element
Size: 4 genes in 1 operons
Method: comparative genomics reconstruction; positions are relative to the first gene's start codon

Regulated operons:
- hisG-hisD-hisC-hisB. Element: CTCATCACCATCATC... at -181 (score 73.1). Genes: hisG (MS1893): ATP phosphoribosyltransferase (EC 2.4.2.17); hisD (MS1892): Histidinol dehydrogenase (EC 1.1.1.23); hisC (MS1891): Histidinol-phosphate aminotransferase (EC 2.6.1.9); hisB (MS1890): Histidinol-phosphatase (EC 3.1.3.15) / Imidazoleglycerol-phosphate dehydratase (EC 4.2.1.19).
